# Gibberellin A12 Biosynthesis (SMP0012068, PW012930)

Organism: Arabidopsis thaliana
Category: Metabolite Pathway / Metabolic

## Summary
Gibberellins (GAs) are a large class of tetracyclic diterpenoid plant hormones that regulate numerous growth and developmental processes, such as seed germination, organ elongation, and flowering induction. All known gibberellins share an ent-gibberellane skeleton and follow the same synthesis pathway. Biosynthesis begins in the plasmids via the terpenoid pathway and finishes in the endoplasmic reticulum and cytosol where they undergo modification until a biologically-active form is reached (GA1, GA3, GA4, or GA7). Gibberellins are named in the order that they are discovered (GA1 through GAn). Serving as a branch point, the first true gibberellin GA12 is used to synthesize the full range of gibberellins by undergoing a multitude of oxidations and cyclizations. Gibberellin A12 biosynthesis, beginning at the chloroplast outer membrane and finishing at the endoplasmic reticulum membrane, comprises of six oxidation steps catalyzed by two membrane-associated multifunctional enzymes of the cytochrome P450 family: ent-kaurene oxidase and ent-kaurenoic acid oxidase. ent-Kaurene oxidase converts ent-kaurene into ent-kaurenoate via three successive oxidations of the 4-methyl group. ent-Kaurenoate oxidase converts ent-kaurenoate into gibberellin A12 via three successive oxidations at carbon positions C-7 and C-6 in gibberellin A12 biosynthesis.

## Reactions
1. Oxygen + Hydrogen Ion + ent-16-Kaurene + NADPH => ent-16-Kauren-19-ol + Water + NADP; enzyme: ent-kaurene oxidase (GA3); EC 1.4.13.78; in Chloroplast
2. Oxygen + ent-16-Kauren-19-ol + Hydrogen Ion + NADPH => 2 Water + NADP + ent-16-Kauren-19-al; enzyme: ent-kaurene oxidase (GA3); in Chloroplast
3. Oxygen + NADPH + ent-16-Kauren-19-al => ent-kaurenoate + Water + NADP; enzyme: ent-kaurene oxidase (GA3); in Chloroplast
4. ent-kaurenoate + Hydrogen Ion + Oxygen + NADPH => Water + NADP + ent-7-α-hydroxykaurenoate; enzyme: ent-kaurenoate oxidase (CYP88A3); EC 1.4.13.79; in Endoplasmic Reticulum
5. Hydrogen Ion + Oxygen + ent-7-α-hydroxykaurenoate + NADPH => Gibberellin A12 7-aldehyde + 2 Water + NADP; enzyme: ent-kaurenoate oxidase (CYP88A3); in Endoplasmic Reticulum
6. Gibberellin A12 7-aldehyde + Oxygen + NADPH => Water + NADP + gibberellin A12; enzyme: ent-kaurenoate oxidase (CYP88A3); EC 1.4.13.78; in Endoplasmic Reticulum

## Linked pathways
ent-kaurene biostnthesis via ent-16-Kaurene

## Proteins
ent-kaurene oxidase (GA3, Q93ZB2); ent-kaurenoate oxidase (CYP88A3, O23051)

## Metabolites
Gibberellin A12 7-aldehyde; Hydrogen Ion; NADP; NADPH; Oxygen; Water; ent-16-Kauren-19-al; ent-16-Kauren-19-ol; ent-16-Kaurene; ent-7-α-hydroxykaurenoate; ent-kaurenoate; gibberellin A12

## References
PMID 18173378, PMID 20698828, PMID 9671797, PMID 11130714, PMID 27862469, PMID 11172076, PMID 11130712